Type: protein
Organism: Homo sapiens

Targets:
- [this protein] up-regulates the quantity of DCC by binding. PMID 23230270
- [this protein] up-regulates the activity of RAC1 as a guanine nucleotide exchange factor. PMID 32203420

Regulator: TRIO
Identifier: O75962
Protein name: Triple functional domain protein